A mathematical model

Compartments: compartment (size 1)

Species
- FVII: initial 9.91
- TF: initial 1.32e-07. t(0) = 1.32e-07
- TF-FVII: symbol TF_FVII; initial 8.87e-10
- FVIIa: initial 0.1
- TF-FVIIa: symbol TF_FVIIa; initial 0
- FIX: initial 92.6
- TF-FVIIa-FIX: symbol TF_FVIIa_FIX; initial 0
- TF-FVIIa-FXa: symbol TF_FVIIa_FXa; initial 0
- FX: initial 165.8
- TF-FVIIa-FX: symbol TF_FVIIa_FX; initial 0
- FVIIa-FX: symbol FVIIa_FX; initial 0
- FXa: initial 0
- FVIII: initial 0.74
- FXa-FVIII: symbol FXa_FVIII; initial 0
- FVIIIa: initial 0
- F12: initial 0.13
- FII: initial 1412
- FIIa: initial 0
- FIXa: initial 0
- FIXa-FVIIIa: symbol FIXa_FVIIIa; initial 0
- FIXa-FVIIIa-FX: symbol FIXa_FVIIIa_FX; initial 0
- FVIIIa1*L: symbol FVIIIa1_L; initial 0
- FVIIIa2: initial 0
- FV: initial 21.68
- FVa: initial 0
- FXa-FVa: symbol FXa_FVa; initial 0
- FXa-FVa-FII: symbol FXa_FVa_FII; initial 0
- mIIa: initial 0
- FXa-FVa-mIIa: symbol FXa_FVa_mIIa; initial 0
- FXa-TFPI: symbol FXa_TFPI; initial 0
- TFPI: initial 2.5
- TF-FVIIa-FXa-TFPI: symbol TF_FVIIa_FXa_TFPI; initial 0
- CA: initial 0
- FXII: initial 499
- FXIIa: initial 0
- FXIIa-PK: symbol FXIIa_PK; initial 0
- PK: initial 450
- K: initial 2.04e-23
- FXII-K: symbol FXII_K; initial 1.52e-27
- FXI: initial 31
- FXIIa-FXI: symbol FXIIa_FXI; initial 0
- FXIa: initial 0
- FXIa-FIX: symbol FXIa_FIX; initial 0
- FIXa-FX: symbol FIXa_FX; initial 0
- FVIIa-CA: symbol FVIIa_CA; initial 0
- ATIII: initial 3430
- TF-FVIIa-ATIII: symbol TF_FVIIa_ATIII; initial 0
- FVIIa-ATIII: symbol FVIIa_ATIII; initial 0
- FIXa-ATIII: symbol FIXa_ATIII; initial 0
- FXa-ATIII: symbol FXa_ATIII; initial 0
- FIIa-ATIII: symbol FIIa_ATIII; initial 0
- mIIa-ATIII: symbol mIIa_ATIII; initial 0
- FXIIa-ATIII: symbol FXIIa_ATIII; initial 0
- FXIa-ATIII: symbol FXIa_ATIII; initial 0
- FIIa-Tmod: symbol FIIa_Tmod; initial 0
- Tmod: initial 50
- FIIa-Tmod-PC: symbol FIIa_Tmod_PC; initial 0
- PC: initial 66
- APC: initial 0.00882
- APC-FVa: symbol APC_FVa; initial 0
- APC-FVIIIa: symbol APC_FVIIIa; initial 0
- APC-FIXa-FVIIIa: symbol APC_FIXa_FVIIIa; initial 0
- APC-FIXa-FVIIIa-FX: symbol APC_FIXa_FVIIIa_FX; initial 0
- FIIa-Fg: symbol FIIa_Fg; initial 0
- Fg: initial 9117
- F: initial 11
- FIIa-FXIIIa: symbol FIIa_FXIIIa; initial 0
- FXIII: initial 67.5
- FXIIIa: initial 0
- FXIIIa-F: symbol FXIIIa_F; initial 0
- XF: initial 0.00664
- Pg: initial 1591
- t-PA: symbol t_PA; initial 0.1449
- t-PA-Pg: symbol t_PA_Pg; initial 4.3
- P: initial 17
- P-FXIIIa: symbol P_FXIIIa; initial 0
- P-Fg: symbol P_Fg; initial 75
- FDP: initial 1.15e+06
- P-F: symbol P_F; initial 0.09
- P-XF: symbol P_XF; initial 5.48e-05
- DP: initial 0.76

Reactions
1. r001: TF + FVII <=> TF-FVII
   rate = compartment * (k001_on * TF * FVII - k001_off_0 * TF_FVII)
2. r002: TF + FVIIa <=> TF-FVIIa
   rate = compartment * (k002_on * TF * FVIIa - k002_off_0 * TF_FVIIa)
3. r003: TF-FVIIa + FVII => TF-FVIIa + FVIIa
   rate = compartment * k003_on * TF_FVIIa * FVII
4. r004_1: TF-FVIIa + FIX <=> TF-FVIIa-FIX
   rate = compartment * (k004_on * TF_FVIIa * FIX - k004_off_0 * TF_FVIIa_FIX)
5. r004_2: TF-FVIIa-FIX => TF-FVIIa-FXa
   rate = compartment * kcat004 * TF_FVIIa_FIX
6. r005_1: TF-FVIIa + FX <=> TF-FVIIa-FX
   rate = compartment * (k005_on * TF_FVIIa * FX - k005_off_0 * TF_FVIIa_FX)
7. r005_2: TF-FVIIa-FX => TF-FVIIa-FXa
   rate = compartment * kcat005 * TF_FVIIa_FX
8. r006_1: FVIIa + FX <=> FVIIa-FX
   rate = compartment * (k006_on * FVIIa * FX - k006_off_0 * FVIIa_FX)
9. r006_2: FVIIa-FX => FVIIa + FXa
   rate = compartment * kcat006 * FVIIa_FX
10. r007: TF-FVIIa + FXa <=> TF-FVIIa-FXa
   rate = compartment * (k007_on * TF_FVIIa * FXa - k007_off_0 * TF_FVIIa_FXa)
11. r008: FXa + FVII => FXa + FVIIa
   rate = compartment * k008_on_0 * FXa * FVII
12. r009_1: FXa + FVIII <=> FXa-FVIII
   rate = compartment * (k009_on * FXa * FVIII - k009_off_0 * FXa_FVIII)
13. r009_2: FXa-FVIII => FXa + FVIIIa
   rate = compartment * kcat009 * FXa_FVIII
14. r010: FXa + FII => FXa + FIIa + F12
   rate = compartment * k010_on_0 * FXa * FII
15. r011: FIIa + FVII => FIIa + FVIIa
   rate = compartment * k011_on * FIIa * FVII
16. r012: FIIa + FVIII => FIIa + FVIIIa
   rate = compartment * k012_on_0 * FIIa * FVIII
17. r013: FIXa + FVIIIa <=> FIXa-FVIIIa
   rate = compartment * (k013_on * FIXa * FVIIIa - k013_off_0 * FIXa_FVIIIa)
18. r014_1: FIXa-FVIIIa + FX <=> FIXa-FVIIIa-FX
   rate = compartment * (k014_on * FIXa_FVIIIa * FX - k014_off_0 * FIXa_FVIIIa_FX)
19. r014_2: FIXa-FVIIIa-FX => FIXa-FVIIIa + FXa
   rate = compartment * kcat014 * FIXa_FVIIIa_FX
20. r015: FVIIIa <=> FVIIIa1*L + FVIIIa2
   rate = compartment * (k015_on * FVIIIa - k015_off_0 * FVIIIa1_L * FVIIIa2)
21. r016: FIXa-FVIIIa-FX => FVIIIa1*L + FVIIIa2 + FX + FIXa
   rate = compartment * k016_on * FIXa_FVIIIa_FX
22. r017: FIXa-FVIIIa => FVIIIa1*L + FVIIIa2 + FIXa
   rate = compartment * k017_on * FIXa_FVIIIa
23. r018: FIIa + FV => FIIa + FVa
   rate = compartment * k018_on * FIIa * FV
24. r019: FXa + FVa <=> FXa-FVa
   rate = compartment * (k019_on * FXa * FVa - k019_off_0 * FXa_FVa)
25. r020_1: FXa-FVa + FII <=> FXa-FVa-FII
   rate = compartment * (k020_on * FXa_FVa * FII - k020_off_0 * FXa_FVa_FII)
26. r020_2: FXa-FVa-FII => FXa-FVa + FIIa + F12
   rate = compartment * kcat020 * FXa_FVa_FII
27. r021_1: FXa-FVa + FII <=> FXa-FVa-FII
   rate = compartment * (k021_on * FXa_FVa * FII - k021_off * FXa_FVa_FII)
28. r021_2: FXa-FVa-FII => FXa-FVa + mIIa
   rate = compartment * kcat021 * FXa_FVa_FII
29. r022_1: FXa-FVa + mIIa <=> FXa-FVa-mIIa
   rate = compartment * (k022_on * FXa_FVa * mIIa - k022_off * FXa_FVa_mIIa)
30. r022_2: FXa-FVa-mIIa => FXa-FVa + FIIa + F12
   rate = compartment * kcat022 * FXa_FVa_mIIa
31. r023: FXa + TFPI <=> FXa-TFPI
   rate = compartment * (k023_on * FXa * TFPI - k023_off_0 * FXa_TFPI)
32. r024: TF-FVIIa-FXa + TFPI <=> TF-FVIIa-FXa-TFPI
   rate = compartment * (k024_on * TF_FVIIa_FXa * TFPI - k024_off_0 * TF_FVIIa_FXa_TFPI)
33. r025: TF-FVIIa + FXa-TFPI => TF-FVIIa-FXa-TFPI
   rate = compartment * k025_on * TF_FVIIa * FXa_TFPI
34. r026: CA + FXII => CA + FXIIa
   rate = compartment * k026_on * CA * FXII
35. r027_1: FXIIa + PK <=> FXIIa-PK
   rate = compartment * (k027_on * FXIIa * PK - k027_off_0 * FXIIa_PK)
36. r027_2: FXIIa-PK => FXIIa + K
   rate = compartment * kcat027 * FXIIa_PK
37. r028_1: FXII + K <=> FXII-K
   rate = compartment * (k028_on * FXII * K - k028_off_0 * FXII_K)
38. r028_2: FXII-K => FXIIa + K
   rate = compartment * k028_off * FXII_K
39. r029_1: FXIIa + FXI <=> FXIIa-FXI
   rate = compartment * (k029_on * FXIIa * FXI - k029_off_0 * FXIIa_FXI)
40. r029_2: FXIIa-FXI => FXIIa + FXIa
   rate = compartment * kcat029 * FXIIa_FXI
41. r030: FXIa + FV => FXIa + FVa
   rate = compartment * k030_on * FXIa * FV
42. r031: FXIa + FVIII => FXIa + FVIIIa
   rate = compartment * k031_on * FXIa * FVIII
43. r032_1: FXIa + FIX <=> FXIa-FIX
   rate = compartment * (k032_on * FXIa * FIX - k032_off_0 * FXIa_FIX)
44. r032_2: FXIa-FIX => FXIa + FIXa
   rate = compartment * kcat032 * FXIa_FIX
45. r033: FXIa + FX => FXIa + FXa
   rate = compartment * k033_on * FXIa * FX
46. r034_1: FIXa + FX <=> FIXa-FX
   rate = compartment * (k034_on * FIXa * FX - k034_off_0 * FIXa_FX)
47. r034_2: FIXa-FX => FIXa + FXa
   rate = compartment * kcat034 * FIXa_FX
48. r035: FVIIa + CA => FVIIa-CA
   rate = compartment * k035_on * FVIIa * CA
49. r036: FVIIa-CA + FX => FVIIa-CA + FXa
   rate = compartment * k036_on * FVIIa_CA * FX
50. r037: TF-FVIIa + ATIII => TF-FVIIa-ATIII
   rate = compartment * k037_on * TF_FVIIa * ATIII
51. r038: FVIIa + ATIII => FVIIa-ATIII
   rate = compartment * k038_on * FVIIa * ATIII
52. r039: FIXa + ATIII => FIXa-ATIII
   rate = compartment * k039_on * FIXa * ATIII
53. r040: FXa + ATIII => FXa-ATIII
   rate = compartment * k040_on * FXa * ATIII
54. r041: FIIa + ATIII => FIIa-ATIII
   rate = compartment * k041_on * FIIa * ATIII
55. r042: mIIa + ATIII => mIIa-ATIII
   rate = compartment * k042_on * mIIa * ATIII
56. r043: FXIIa + ATIII => FXIIa-ATIII
   rate = compartment * k043_on * FXIIa * ATIII
57. r044: FXIa + ATIII => FXIa-ATIII
   rate = compartment * k044_on * FXIa * ATIII
58. r045: FIIa + Tmod <=> FIIa-Tmod
   rate = compartment * (k045_on * FIIa * Tmod - k045_off * FIIa_Tmod)
59. r046_1: FIIa-Tmod + PC <=> FIIa-Tmod-PC
   rate = compartment * (k046_on * FIIa_Tmod * PC - k046_off_0 * FIIa_Tmod_PC)
60. r046_2: FIIa-Tmod-PC => FIIa-Tmod + APC
   rate = compartment * kcat046 * FIIa_Tmod_PC
61. r047_1: APC + FVa <=> APC-FVa
   rate = compartment * (k047_on * APC * FVa - k047_off * APC_FVa)
62. r047_2: APC-FVa => APC
   rate = compartment * kcat047 * APC_FVa
63. r048_1: APC + FVIIIa <=> APC-FVIIIa
   rate = compartment * (k048_on * APC * FVIIIa - k048_off * APC_FVIIIa)
64. r048_2: APC-FVIIIa => APC
   rate = compartment * kcat048 * APC_FVIIIa
65. r049_1: APC + FIXa-FVIIIa <=> APC-FIXa-FVIIIa
   rate = compartment * (k049_on * APC * FIXa_FVIIIa - k049_off * APC_FIXa_FVIIIa)
66. r049_2: APC-FIXa-FVIIIa => APC + FIXa
   rate = compartment * kcat049 * APC_FIXa_FVIIIa
67. r050_1: APC + FIXa-FVIIIa-FX <=> APC-FIXa-FVIIIa-FX
   rate = compartment * (k050_on * APC * FIXa_FVIIIa_FX - k050_off * APC_FIXa_FVIIIa_FX)
68. r050_2: APC-FIXa-FVIIIa-FX => APC + FIXa + FX
   rate = compartment * kcat050 * APC_FIXa_FVIIIa_FX
69. r051_1: FIIa + Fg <=> FIIa-Fg
   rate = compartment * (k051_on * FIIa * Fg - k051_off * FIIa_Fg)
70. r051_2: FIIa-Fg => FIIa + F
   rate = compartment * kcat051 * FIIa_Fg
71. r052_1: FIIa + FXIII <=> FIIa-FXIIIa
   rate = compartment * (k052_on * FIIa * FXIII - k052_off * FIIa_FXIIIa)
72. r052_2: FIIa-FXIIIa => FIIa + FXIIIa
   rate = compartment * kcat052 * FIIa_FXIIIa
73. r053_1: FXIIIa + F <=> FXIIIa-F
   rate = compartment * (k053_on * FXIIIa * F - k053_off_0 * FXIIIa_F)
74. r053_2: FXIIIa-F => FXIIIa + XF
   rate = compartment * kcat053 * FXIIIa_F
75. r054_1: t-PA + Pg <=> t-PA-Pg
   rate = compartment * (k054_on * t_PA * Pg - k054_off * t_PA_Pg)
76. r054_2: t-PA-Pg => t-PA + P
   rate = compartment * kcat054 * t_PA_Pg
77. r055_1: P + FXIIIa <=> P-FXIIIa
   rate = compartment * (k055_on * P * FXIIIa - k055_off * P_FXIIIa)
78. r055_2: P-FXIIIa => P
   rate = compartment * kcat055 * P_FXIIIa
79. r056_1: P + Fg <=> P-Fg
   rate = compartment * (k056_on * P * Fg - k056_off * P_Fg)
80. r056_2: P-Fg => P + FDP
   rate = compartment * kcat056 * P_Fg
81. r057_1: P + F <=> P-F
   rate = compartment * (k057_on * P * F - k057_off * P_F)
82. r057_2: P-F => P + FDP
   rate = compartment * kcat057 * P_F
83. r058_1: P + XF <=> P-XF
   rate = compartment * (k058_on * P * XF - k058_off * P_XF)
84. r058_2: P-XF => P + DP
   rate = compartment * kcat058 * P_XF
85. r059: (nothing) => TF
   rate = compartment * Constant_flux__irreversible(k059_on)
86. r060: TF => (nothing)
   rate = compartment * k060_off * TF
87. r061: (nothing) => Fg
   rate = compartment * Constant_flux__irreversible(k061_on)
88. r062: (nothing) => FII
   rate = compartment * Constant_flux__irreversible(k062_on)
89. r063: FII => (nothing)
   rate = compartment * k063_off * FII
90. r064: (nothing) => FV
   rate = compartment * Constant_flux__irreversible(k064_on)
91. r065: FV => (nothing)
   rate = compartment * k065_off * FV
92. r066: (nothing) => FVII
   rate = compartment * Constant_flux__irreversible(k066_on)
93. r067: FVII => (nothing)
   rate = compartment * k067_off * FVII
94. r068: FVIIa => (nothing)
   rate = compartment * k068_off * FVIIa
95. r069: (nothing) => FVIII
   rate = compartment * Constant_flux__irreversible(k069_on)
96. r070: FVIII => (nothing)
   rate = compartment * k070_off * FVIII
97. r071: (nothing) => FIX
   rate = compartment * Constant_flux__irreversible(k071_on)
98. r072: FIX => (nothing)
   rate = compartment * k072_off * FIX
99. r073: (nothing) => FX
   rate = compartment * Constant_flux__irreversible(k073_on)
100. r074: FX => (nothing)
   rate = compartment * k074_off * FX
101. r075: FXa => (nothing)
   rate = compartment * k075_off * FXa
102. r076: (nothing) => FXI
   rate = compartment * Constant_flux__irreversible(k076_on)
103. r077: FXI => (nothing)
   rate = compartment * k077_off * FXI
104. r078: FXIa => (nothing)
   rate = compartment * k078_off * FXIa
105. r079: (nothing) => FXII
   rate = compartment * Constant_flux__irreversible(k079_on)
106. r080: FXII => (nothing)
   rate = compartment * k080_off * FXII
107. r081: FXIIa => (nothing)
   rate = compartment * k081_off * FXIIa
108. r082: (nothing) => FXIII
   rate = compartment * Constant_flux__irreversible(k082_on)
109. r083: FXIII => (nothing)
   rate = compartment * k083_off * FXIII
110. r084: (nothing) => TFPI
   rate = compartment * Constant_flux__irreversible(k084_on)
111. r085: TFPI => (nothing)
   rate = compartment * k085_off * TFPI
112. r086: (nothing) => ATIII
   rate = compartment * Constant_flux__irreversible(k086_on)
113. r087: ATIII => (nothing)
   rate = compartment * k087_off * ATIII
114. r088: FIIa-ATIII => (nothing)
   rate = compartment * k088_off * FIIa_ATIII
115. r089: (nothing) => Tmod
   rate = compartment * Constant_flux__irreversible(k089_on)
116. r090: Tmod => (nothing)
   rate = compartment * k090_off * Tmod
117. r091: (nothing) => PC
   rate = compartment * Constant_flux__irreversible(k091_on)
118. r092: PC => (nothing)
   rate = compartment * k092_off * PC
119. r093: APC => (nothing)
   rate = compartment * k093_off * APC
120. r094: (nothing) => PK
   rate = compartment * Constant_flux__irreversible(k094_on)
121. r095: PK => (nothing)
   rate = compartment * k095_off * PK
122. r096: K => (nothing)
   rate = compartment * k096_off * K
123. r097: (nothing) => Pg
   rate = compartment * Constant_flux__irreversible(k097_on)
124. r098: Pg => (nothing)
   rate = compartment * k098_off * Pg
125. r099: P => (nothing)
   rate = compartment * k099_off * P
126. r100: (nothing) => t-PA
   rate = compartment * Constant_flux__irreversible(k0100_on)
127. r101: t-PA => (nothing)
   rate = compartment * k101_off * t_PA
128. r102: FDP => (nothing)
   rate = compartment * k102_off * FDP
129. r103: F12 => (nothing)
   rate = compartment * k103_off * F12
130. r104: DP => (nothing)
   rate = compartment * k104_off * DP
131. r105: FVIIa-ATIII => (nothing)
   rate = compartment * k105_off * FVIIa_ATIII

Rules and equations
- k001_off_0 = k001_off * eta01 / Epsilon
- k002_off_0 = k002_off * eta02 / Epsilon
- k004_off_0 = k004_off * eta04 / Epsilon
- k005_off_0 = k005_off * eta05 / Epsilon
- k006_off_0 = k006_off * eta06 / Epsilon
- k007_off_0 = k007_off * eta07 / Epsilon
- k008_on_0 = k008_on * eta08 / Epsilon
- k009_off_0 = k009_off * eta09 / Epsilon
- k010_on_0 = k010_on * eta10 / Epsilon
- k012_on_0 = k012_on * eta12 / Epsilon
- k013_off_0 = k013_off * eta13 / Epsilon
- k014_off_0 = k014_off * eta14 / Epsilon
- k015_off_0 = k015_off * eta15 / Epsilon
- k019_off_0 = k019_off * eta19 / Epsilon
- k020_off_0 = k020_off * eta20 / Epsilon
- k023_off_0 = k023_off * eta23 / Epsilon
- k024_off_0 = k024_off * eta24 / Epsilon
- k027_off_0 = k027_off * eta27 / Epsilon
- k028_off_0 = k028_off * eta28 / Epsilon
- k029_off_0 = k029_off * eta29 / Epsilon
- k032_off_0 = k032_off * eta32 / Epsilon
- k034_off_0 = k034_off * eta34 / Epsilon
- k046_off_0 = k046_off * eta46 / Epsilon
- k053_off_0 = k053_off * eta53 / Epsilon

Functions
- Constant_flux__irreversible(v) = v

Parameters
k001_on = 0.00965; k002_on = 0.103; k003_on = 0.00158; k004_on = 0.0144; k005_on = 0.213; k006_on = 0.0446; k007_on = 0.0137; k008_on = 0.00298; k009_on = 0.159; k010_on = 3.2e-05; k011_on = 0.000122; k012_on = 0.249
k013_on = 0.101; k014_on = 0.242; k015_on = 0.0284; k016_on = 0.000371; k017_on = 0.00464; k018_on = 0.00024; k019_on = 0.292; k020_on = 0.1; k021_on = 0.0833; k022_on = 0.88; k023_on = 0.000383; k024_on = 0.0537
k025_on = 0.0102; k026_on = 8.52e-06; k027_on = 0.303; k028_on = 0.18; k029_on = 0.0398; k030_on = 0.000126; k031_on = 0.404; k032_on = 0.0693; k033_on = 6.5e-06; k034_on = 0.156; k035_on = 0.0875; k036_on = 7.83e-05
k037_on = 3.57e-07; k038_on = 1.4e-08; k039_on = 7.84e-07; k040_on = 5.82e-07; k041_on = 4.86e-06; k042_on = 3.18e-06; k043_on = 7.7e-08; k044_on = 6.86e-07; k045_on = 0.5; k046_on = 0.303; k047_on = 0.37; k048_on = 0.0193
k049_on = 0.0609; k050_on = 0.0355; k051_on = 0.106; k052_on = 0.1; k053_on = 0.1; k054_on = 0.1; k055_on = 0.1; k056_on = 0.1; k057_on = 0.1; k058_on = 0.1; k059_on = 6.9e-10; k061_on = 35.1
k062_on = 0.00405; k064_on = 0.00018; k066_on = 0.000645; k069_on = 1.05e-05; k071_on = 0.000594; k073_on = 0.00077; k076_on = 0.000115; k079_on = 0.0016; k082_on = 5.52e-05; k084_on = 0.000481; k086_on = 0.0092; k089_on = 0.000481
k091_on = 0.0016; k094_on = 0.000451; k097_on = 0.0145; k0100_on = 0.000696; k001_off = 0.0106; k002_off = 0.00106; k004_off = 277; k005_off = 0.797; k006_off = 68.4; k007_off = 10.77; k009_off = 1.75; k013_off = 0.00396
k014_off = 0.00129; k015_off = 0.000168; k019_off = 0.00669; k020_off = 79.3; k021_off = 325; k022_off = 639; k023_off = 0.000329; k024_off = 7.78e-05; k027_off = 20400; k028_off = 121; k029_off = 18.3; k032_off = 418
k034_off = 486; k035_off = 4.76; k045_off = 0.227; k046_off = 57.7; k047_off = 4.84; k048_off = 5.3; k049_off = 2.05; k050_off = 1.15; k051_off = 976; k052_off = 50800; k053_off = 588; k054_off = 5.3
k055_off = 210; k056_off = 210; k057_off = 210; k058_off = 210; k060_off = 5.2e-05; k063_off = 2.86e-06; k065_off = 8.02e-06; k067_off = 6.42e-05; k068_off = 9.17e-05; k070_off = 1.38e-05; k072_off = 6.42e-06; k074_off = 4.53e-06
k075_off = 0.0105; k077_off = 3.7e-06; k078_off = 0.000116; k080_off = 3.21e-06; k081_off = 3.21e-06; k083_off = 8.02e-07; k085_off = 0.000193; k087_off = 2.67e-06; k088_off = 0.000963; k090_off = 9.63e-06; k092_off = 2.41e-05; k093_off = 0.00077
k095_off = 1e-06; k096_off = 0.0014; k098_off = 3.65e-06; k099_off = 0.000502; k101_off = 0.0048; k102_off = 3.06e-05; k103_off = 0.000149; k104_off = 4.81e-05; k105_off = 8.55e-05; kcat004 = 8.2; kcat005 = 14.2; kcat006 = 8.8e-06
kcat009 = 0.028; kcat014 = 82.9; kcat020 = 2.7; kcat021 = 47.9; kcat022 = 40.6; kcat027 = 517; kcat028 = 9.05; kcat029 = 0.00292; kcat032 = 78.4; kcat034 = 0.0085; kcat046 = 0.705; kcat047 = 0.93
kcat048 = 0.294; kcat049 = 0.0182; kcat050 = 0.0176; kcat051 = 36.4; kcat052 = 6.4; kcat053 = 31.2; kcat054 = 0.002; kcat055 = 0.467; kcat056 = 0.467; kcat057 = 0.467; kcat058 = 0.467; eta01 = 10
eta02 = 0.01; eta04 = 1; eta05 = 0.01; eta06 = 0.0043; eta07 = 1; eta08 = 0.06; eta09 = 1; eta10 = 0.001; eta12 = 0.001; eta13 = 500; eta14 = 1.5; eta15 = 0.01
eta19 = 0.04; eta20 = 0.49; eta23 = 1; eta24 = 100; eta27 = 100; eta28 = 100; eta29 = 1; eta32 = 1; eta34 = 0.1; eta46 = 4800; eta53 = 0.00355; Epsilon = 0.01
Baseline = 0

Initial assignments
- FVIIa = {0.1 if Baseline = 0; otherwise 0.0951}
- TF_FVIIa = {0 if Baseline = 0; otherwise 4.21e-07}
- TF_FVIIa_FIX = {0 if Baseline = 0; otherwise 2.38e-06}
- TF_FVIIa_FXa = {0 if Baseline = 0; otherwise 1.31e-08}
- TF_FVIIa_FX = {0 if Baseline = 0; otherwise 9.91e-07}
- FVIIa_FX = {0 if Baseline = 0; otherwise 0.0137}
- FXa = {0 if Baseline = 0; otherwise 0.00147}
- FXa_FVIII = {0 if Baseline = 0; otherwise 9.95e-07}
- FVIIIa = {0 if Baseline = 0; otherwise 0.028}
- FIIa = {0 if Baseline = 0; otherwise 0.00121}
- FIXa = {0 if Baseline = 0; otherwise 0.00726}
- FIXa_FVIIIa = {0 if Baseline = 0; otherwise 1.03e-07}
- FIXa_FVIIIa_FX = {0 if Baseline = 0; otherwise 4.99e-08}
- FVIIIa1_L = {0 if Baseline = 0; otherwise 2.18}
- FVIIIa2 = {0 if Baseline = 0; otherwise 2.18}
- FVa = {0 if Baseline = 0; otherwise 0.012}
- FXa_FVa = {0 if Baseline = 0; otherwise 0.000192}
- FXa_FVa_FII = {0 if Baseline = 0; otherwise 7.43e-06}
- FXa_TFPI = {0 if Baseline = 0; otherwise 4.29e-05}
- TF_FVIIa_FXa_TFPI = {0 if Baseline = 0; otherwise 2.26e-09}
- FXIIa = {0 if Baseline = 0; otherwise 8.29e-23}
- FXIIa_PK = {0 if Baseline = 0; otherwise 5.53e-29}
- FXIIa_FXI = {0 if Baseline = 0; otherwise 5.61e-26}
- FXIa = {0 if Baseline = 0; otherwise 6.92e-26}
- FXIa_FIX = {0 if Baseline = 0; otherwise 1.03e-29}
- FIXa_FX = {0 if Baseline = 0; otherwise 3.87e-06}
- TF_FVIIa_ATIII = {0 if Baseline = 0; otherwise 0.0445}
- FVIIa_ATIII = {0 if Baseline = 0; otherwise 0.05}
- FIXa_ATIII = {0 if Baseline = 0; otherwise 1684}
- FXa_ATIII = {0 if Baseline = 0; otherwise 247}
- FIIa_ATIII = {0 if Baseline = 0; otherwise 0.02}
- FIIa_Tmod = {0 if Baseline = 0; otherwise 0.1}
- FIIa_Tmod_PC = {0 if Baseline = 0; otherwise 9.63e-06}
- APC_FVa = {0 if Baseline = 0; otherwise 6.77e-06}
- APC_FVIIIa = {0 if Baseline = 0; otherwise 8.54e-07}
- APC_FIXa_FVIIIa = {0 if Baseline = 0; otherwise 2.69e-11}
- APC_FIXa_FVIIIa_FX = {0 if Baseline = 0; otherwise 1.34e-11}
- FIIa_Fg = {0 if Baseline = 0; otherwise 0.00115}
- FIIa_FXIIIa = {0 if Baseline = 0; otherwise 1.6e-07}
- FXIIIa = {0 if Baseline = 0; otherwise 0.000267}
- FXIIIa_F = {0 if Baseline = 0; otherwise 8.19e-07}
- P_FXIIIa = {0 if Baseline = 0; otherwise 2.2e-06}

This is Lee2016 - Blood Coagulation Model (BioModels MODEL1806060001).

Publication: PMID 27666750
Annotated as: GO:0007596

Blood coagulation model derived from Nayak2015.
Publication: A quantitative systems pharmacology model of blood coagulation network describes in vivo biomarker changes in non-bleeding subjects. | Lee D, Nayak S, Martin SW, Heatherington AC, Vicini P, Hua F | Journal of thrombosis and haemostasis : JTH , 12/ 2016 , Volume 14 , Issue 12 , pages: 2430-2445 , PubMed ID: 27666750 | PharmaTherapeutics Clinical Research, Pfizer Inc., Cambridge, MA, USA. | Essentials Baseline coagulation activity can be detected in non-bleeding state by in vivo biomarker levels. A detailed mathematical model of coagulation was developed to describe the non-bleeding state. Optimized model described in vivo biomarkers with recombinant activated factor VII treatment. Sensitivity analysis predicted prothrombin fragment 1 + 2 and D-dimer are regulated differently.Background Prothrombin fragment 1 + 2 (F1 + 2 ), thrombin-antithrombin III complex (TAT) and D-dimer can be detected in plasma from non-bleeding hemostatically normal subjects or hemophilic patients. They are often used as safety or pharmacodynamic biomarkers for hemostatis-modulating therapies in the clinic, and provide insights into in vivo coagulation activity. Objectives To develop a quantitative systems pharmacology (QSP) model of the blood coagulation network to describe in vivo biomarkers, including F1 + 2 , TAT, and D-dimer, under non-bleeding conditions. Methods The QSP model included intrinsic and extrinsic coagulation pathways, platelet activation state-dependent kinetics, and a two-compartment pharmacokinetics model for recombinant activated factor VII (rFVIIa). Literature data on F1 + 2 and D-dimer at baseline and changes with rFVIIa treatment were used for parameter optimization. Multiparametric sensitivity analysis (MPSA) was used to understand key proteins that regulate F1 + 2 , TAT and D-dimer levels. Results The model was able to describe tissue factor (TF)-dependent baseline levels of F1 + 2 , TAT and D-dimer in a non-bleeding state, and their increases in hemostatically normal subjects and hemophilic patients treated with different doses of rFVIIa. The amount of TF required is predicted to be very low in a non-bleeding state. The model also predicts that these biomarker levels will be similar in hemostatically normal subjects and hemophilic patients. MPSA revealed that F1 + 2 and TAT levels are highly correlated, and that D-dimer is more sensitive to the perturbation of coagulation protein concentrations. Conclusions A QSP model for non-bleeding baseline coagulation activity was established with data from clinically relevant in vivo biomarkers at baseline and changes in response to rFVIIa treatment. This model will provide future mechanistic insights into this system.